Reaction: gibberellin A12 aldehyde + NADP(+) = ent-7alpha-hydroxykaur-16-en-19-oate + O2 + NADPH
Not balanced or not checked.

The same reaction in each source database:
- ModelSEED: NADPH + O2 + (-)-Kaur-16-en-7beta-ol-19-oic acid = NADP + Gibberellin A12 aldehyde

Names: RXN1F-160; reac_1184

Source identifiers: ModelSEED rxn30999
MetaNetX MNXR179566
